One subsystem of Published model iMA945, a genome-scale metabolic model of an organism that the file does not name: 10 reactions.
The model file names no subsystems; reactions are grouped by the subsystem or pathway that their identifiers have in BiGG, VMH, KEGG or MetaCyc, so a group may be only a fragment of its pathway.

reaction | equation | compartment | EC | gene rule | PMID
allantoinase | alltn + h2o => alltt + h | cytoplasm | 3.5.2.5 | - | -
Nitrate reductase (Ubiquinol-8) | no3 [periplasm] + q8h2 [cytoplasm] => h2o [periplasm] + no2 [periplasm] + q8 [cytoplasm] | several | - | - | -
nitrite Reductase (Ubiquinole-8, periplasm) | 2 h [periplasm] + no2 [periplasm] + 3 q8h2 [cytoplasm] => 2 h2o [periplasm] + nh4 [periplasm] + 3 q8 [cytoplasm] | several | - | - | -
nitrite Reductase (Menaquinole-8, periplasm) | 2 h [periplasm] + 3 mql8 [cytoplasm] + no2 [periplasm] => 2 h2o [periplasm] + 3 mqn8 [cytoplasm] + nh4 [periplasm] | several | - | - | -
Nitrate reductase (Menaquinol-8) (periplasm) | mql8 [cytoplasm] + no3 [periplasm] => h2o [periplasm] + mqn8 [cytoplasm] + no2 [periplasm] | several | 1.7.99.4 | - | -
nitric oxide dioxygenase | nadh + 2 no + 2 o2 => h + nad + 2 no3 | cytoplasm | 1.14.12.17 | - | -
nitric oxide dioxygenase | nadph + 2 no + 2 o2 => h + nadp + 2 no3 | cytoplasm | 1.14.12.17 | - | -
oxamate transcarbamoylase | oxur + pi => cbp + oxam | cytoplasm | 2.1.3.5 | - | -
Tyramine:oxygen oxidoreductase(deaminating)(flavin-containing) (periplasm) | h2o + o2 + tym => 4hoxpacd + h2o2 + nh4 | periplasm | 1.4.3.21, 1.4.3.22, 1.4.3.4 | - | -
Ureidoglycolate hydrolase | h2o + 2 h + urdglyc => co2 + glx + 2 nh4 | cytoplasm | 3.5.1.116, 3.5.3.19 | - | -

Subsystem: Nitrogen metabolism